Pathway figure: Ras/MAPK signal transduction pathway
Paper: The RASopathies. Katherine A. Rauen. Annu Rev Genomics Hum Genet. ;14:355-369. PMC4115674, F1
Candidate Homo sapiens genes, from OCR of the figure and alias matching: SOS1, GRB2, CBL, CS, NF1, SHOC2, SPRED1, BRAF

Caption: The Ras/MAPK signal transduction pathway. The MAPK signaling pathway of protein kinases is critically involved in cellular proliferation, differentiation, motility, apoptosis, and senescence. The RASopathies are medical genetic syndromes caused by mutations in genes that encode components or regulators of the Ras/MAPK pathway (indicated by dashed lines). These disorders include neurofibromatosis type 1 (NF1), Noonan syndrome (NS), Noonan syndrome with multiple lentigines (NSML), capillary malformation–ateriovenous malformation syndrome (CM-AVM), Costello syndrome (CS), cardio-facio-cutaneous syndrome (CFC), and Legius syndrome.
